Curated chemical-gene interactions, Comparative Toxicogenomics Database (part 4 of 9)
Organism: Rattus norvegicus

- [bisphenol A co-treated with bisphenol F co-treated with the compound] results in decreased expression of INO80B mRNA (PMID 36041667)
- [bisphenol A co-treated with bisphenol F co-treated with the compound] results in increased expression of INSIG1 mRNA (PMID 36041667)
- [bisphenol A co-treated with bisphenol F co-treated with the compound] results in increased expression of INSIG2 mRNA (PMID 36041667)
- [bisphenol A co-treated with bisphenol F co-treated with the compound] results in increased expression of INSR mRNA (PMID 36041667)
- [bisphenol A co-treated with bisphenol F co-treated with the compound] results in decreased expression of IPO13 mRNA (PMID 36041667)
- [bisphenol A co-treated with bisphenol F co-treated with the compound] results in decreased expression of IQSEC2 mRNA (PMID 36041667)
- [bisphenol A co-treated with bisphenol F co-treated with the compound] results in increased expression of IRF3 mRNA (PMID 36041667)
- [bisphenol A co-treated with bisphenol F co-treated with the compound] results in increased expression of ITGB6 mRNA (PMID 36041667)
- [bisphenol A co-treated with bisphenol F co-treated with the compound] results in increased expression of ITPRID2 mRNA (PMID 36041667)
- [bisphenol A co-treated with bisphenol F co-treated with the compound] results in decreased expression of JAG2 mRNA (PMID 36041667)
- [bisphenol A co-treated with bisphenol F co-treated with the compound] results in decreased expression of JAML mRNA (PMID 36041667)
- [bisphenol A co-treated with bisphenol F co-treated with the compound] results in increased expression of JPH3 mRNA (PMID 36041667)
- [bisphenol A co-treated with bisphenol F co-treated with the compound] results in decreased expression of JUN mRNA (PMID 36041667)
- [bisphenol A co-treated with bisphenol F co-treated with the compound] results in increased expression of JUND mRNA (PMID 36041667)
- [bisphenol A co-treated with bisphenol F co-treated with the compound] results in decreased expression of KAT2A mRNA (PMID 36041667)
- [bisphenol A co-treated with bisphenol F co-treated with the compound] results in increased expression of KAT6B mRNA (PMID 36041667)
- [bisphenol A co-treated with bisphenol F co-treated with the compound] results in increased expression of KATNB1 mRNA (PMID 36041667)
- [bisphenol A co-treated with bisphenol F co-treated with the compound] results in increased expression of KCNA4 mRNA (PMID 36041667)
- [bisphenol A co-treated with bisphenol F co-treated with the compound] results in decreased expression of KCNA6 mRNA (PMID 36041667)
- [bisphenol A co-treated with bisphenol F co-treated with the compound] results in decreased expression of KCNA7 mRNA (PMID 36041667)
- [bisphenol A co-treated with bisphenol F co-treated with the compound] results in decreased expression of KCNC3 mRNA (PMID 36041667)
- [bisphenol A co-treated with bisphenol F co-treated with the compound] results in decreased expression of KCNG4 mRNA (PMID 36041667)
- [bisphenol A co-treated with bisphenol F co-treated with the compound] results in decreased expression of KCNH2 mRNA (PMID 36041667)
- [bisphenol A co-treated with bisphenol F co-treated with the compound] results in decreased expression of KCNH3 mRNA (PMID 36041667)
- [bisphenol A co-treated with bisphenol F co-treated with the compound] results in increased expression of KCNIP2 mRNA (PMID 36041667)
- [bisphenol A co-treated with bisphenol F co-treated with the compound] results in decreased expression of KCNJ14 mRNA (PMID 36041667)
- [bisphenol A co-treated with bisphenol F co-treated with the compound] results in decreased expression of KCNK15 mRNA (PMID 36041667)
- [bisphenol A co-treated with bisphenol F co-treated with the compound] results in decreased expression of KCNK3 mRNA (PMID 36041667)
- [bisphenol A co-treated with bisphenol F co-treated with the compound] results in decreased expression of KCTD18 mRNA (PMID 36041667)
- [bisphenol A co-treated with bisphenol F co-treated with the compound] results in decreased expression of KDM4A mRNA (PMID 36041667)
- [bisphenol A co-treated with bisphenol F co-treated with the compound] results in increased expression of KHSRP mRNA (PMID 36041667)
- [bisphenol A co-treated with bisphenol F co-treated with the compound] results in decreased expression of KIF1A mRNA (PMID 36041667)
- [bisphenol A co-treated with bisphenol F co-treated with the compound] results in increased expression of KIF1B mRNA (PMID 36041667)
- [bisphenol A co-treated with bisphenol F co-treated with the compound] results in increased expression of KIF20A mRNA (PMID 36041667)
- [bisphenol A co-treated with bisphenol F co-treated with the compound] results in increased expression of KIF3C mRNA (PMID 36041667)
- [bisphenol A co-treated with bisphenol F co-treated with the compound] results in increased expression of KIF5A mRNA (PMID 36041667)
- [bisphenol A co-treated with bisphenol F co-treated with the compound] results in decreased expression of KLF13 mRNA (PMID 36041667)
- [bisphenol A co-treated with bisphenol F co-treated with the compound] results in increased expression of KLF6 mRNA (PMID 36041667)
- [bisphenol A co-treated with bisphenol F co-treated with the compound] results in increased expression of KLHDC2 mRNA (PMID 36041667)
- [bisphenol A co-treated with bisphenol F co-treated with the compound] results in increased expression of KLK6 mRNA (PMID 36041667)
- [bisphenol A co-treated with bisphenol F co-treated with the compound] results in increased expression of KLRD1 mRNA (PMID 36041667)
- [bisphenol A co-treated with bisphenol F co-treated with the compound] results in decreased expression of KMT2D mRNA (PMID 36041667)
- [bisphenol A co-treated with bisphenol F co-treated with the compound] results in decreased expression of KPNA3 mRNA (PMID 36041667)
- [bisphenol A co-treated with bisphenol F co-treated with the compound] results in decreased expression of L3MBTL2 mRNA (PMID 36041667)
- [bisphenol A co-treated with bisphenol F co-treated with the compound] results in decreased expression of LAMA1 mRNA (PMID 36041667)
- [bisphenol A co-treated with bisphenol F co-treated with the compound] results in increased expression of LAMB2 mRNA (PMID 36041667)
- [bisphenol A co-treated with bisphenol F co-treated with the compound] results in increased expression of LAMTOR4 mRNA (PMID 36041667)
- [bisphenol A co-treated with bisphenol F co-treated with the compound] results in decreased expression of LAPTM4A mRNA (PMID 36041667)
- [bisphenol A co-treated with bisphenol F co-treated with the compound] results in decreased expression of LAYN mRNA (PMID 36041667)
- [bisphenol A co-treated with bisphenol F co-treated with the compound] results in increased expression of LCP2 mRNA (PMID 36041667)
- [bisphenol A co-treated with bisphenol F co-treated with the compound] results in decreased expression of LDAH mRNA (PMID 36041667)
- [bisphenol A co-treated with bisphenol F co-treated with the compound] results in decreased expression of LDHA mRNA (PMID 36041667)
- [bisphenol A co-treated with bisphenol F co-treated with the compound] results in increased expression of LDHB mRNA (PMID 36041667)
- [bisphenol A co-treated with bisphenol F co-treated with the compound] results in decreased expression of LDLRAD1 mRNA (PMID 36041667)
- [bisphenol A co-treated with bisphenol F co-treated with the compound] results in decreased expression of LENG1 mRNA (PMID 36041667)
- [bisphenol A co-treated with bisphenol F co-treated with the compound] results in increased expression of LGALS3BP mRNA (PMID 36041667)
- [bisphenol A co-treated with bisphenol F co-treated with the compound] results in decreased expression of LGI3 mRNA (PMID 36041667)
- [bisphenol A co-treated with bisphenol F co-treated with the compound] results in decreased expression of LIMCH1 mRNA (PMID 36041667)
- [bisphenol A co-treated with bisphenol F co-treated with the compound] results in decreased expression of LIMD2 mRNA (PMID 36041667)
- [bisphenol A co-treated with bisphenol F co-treated with the compound] results in decreased expression of LIMK1 mRNA (PMID 36041667)
- [bisphenol A co-treated with bisphenol F co-treated with the compound] results in increased expression of LIN7B mRNA (PMID 36041667)
- [bisphenol A co-treated with bisphenol F co-treated with the compound] results in decreased expression of LINGO1 mRNA (PMID 36041667)
- [bisphenol A co-treated with bisphenol F co-treated with the compound] results in increased expression of LMBR1L mRNA (PMID 36041667)
- [bisphenol A co-treated with bisphenol F co-treated with the compound] results in decreased expression of LMBRD2 mRNA (PMID 36041667)
- [bisphenol A co-treated with bisphenol F co-treated with the compound] results in decreased expression of LMLN mRNA (PMID 36041667)
- [bisphenol A co-treated with bisphenol F co-treated with the compound] results in decreased expression of LMO1 mRNA (PMID 36041667)
- [bisphenol A co-treated with bisphenol F co-treated with the compound] results in increased expression of LNP1 mRNA (PMID 36041667)
- [bisphenol A co-treated with bisphenol F co-treated with the compound] results in decreased expression of LPCAT1 mRNA (PMID 36041667)
- [bisphenol A co-treated with bisphenol F co-treated with the compound] results in increased expression of LPCAT4 mRNA (PMID 36041667)
- [bisphenol A co-treated with bisphenol F co-treated with the compound] results in decreased expression of LPGAT1 mRNA (PMID 36041667)
- [bisphenol A co-treated with bisphenol F co-treated with the compound] results in decreased expression of LRFN1 mRNA (PMID 36041667)
- [bisphenol A co-treated with bisphenol F co-treated with the compound] results in decreased expression of LRFN4 mRNA (PMID 36041667)
- [bisphenol A co-treated with bisphenol F co-treated with the compound] results in decreased expression of LRP1 mRNA (PMID 36041667)
- [bisphenol A co-treated with bisphenol F co-treated with the compound] results in increased expression of LRP3 mRNA (PMID 36041667)
- [bisphenol A co-treated with bisphenol F co-treated with the compound] results in decreased expression of LRRC2 mRNA (PMID 36041667)
- [bisphenol A co-treated with bisphenol F co-treated with the compound] results in increased expression of LRRC25 mRNA (PMID 36041667)
- [bisphenol A co-treated with bisphenol F co-treated with the compound] results in increased expression of LRRC31 mRNA (PMID 36041667)
- [bisphenol A co-treated with bisphenol F co-treated with the compound] results in decreased expression of LRRC4 mRNA (PMID 36041667)
- [bisphenol A co-treated with bisphenol F co-treated with the compound] results in decreased expression of LRRC43 mRNA (PMID 36041667)
- [bisphenol A co-treated with bisphenol F co-treated with the compound] results in decreased expression of LRRC75B mRNA (PMID 36041667)
- [bisphenol A co-treated with bisphenol F co-treated with the compound] results in increased expression of LRRN3 mRNA (PMID 36041667)
- [bisphenol A co-treated with bisphenol F co-treated with the compound] results in decreased expression of LRRTM4 mRNA (PMID 36041667)
- [bisphenol A co-treated with bisphenol F co-treated with the compound] results in increased expression of LTBP3 mRNA (PMID 36041667)
- [bisphenol A co-treated with bisphenol F co-treated with the compound] results in increased expression of LXN mRNA (PMID 36041667)
- [bisphenol A co-treated with bisphenol F co-treated with the compound] results in increased expression of LY6E mRNA (PMID 36041667)
- [bisphenol A co-treated with bisphenol F co-treated with the compound] results in decreased expression of LY6H mRNA (PMID 36041667)
- [bisphenol A co-treated with bisphenol F co-treated with the compound] results in decreased expression of LYPLA2 mRNA (PMID 36041667)
- [bisphenol F co-treated with the compound co-treated with bisphenol B co-treated with NG-Nitroarginine Methyl Ester] results in increased activity of MAOA protein (PMID 39577800)
- [bisphenol F co-treated with the compound co-treated with bisphenol B] results in increased activity of MAOA protein (PMID 39577800)
- thymoquinone inhibits the reaction [[bisphenol F co-treated with the compound co-treated with bisphenol B] results in increased activity of MAOA protein] (PMID 39577800)
- [bisphenol A co-treated with bisphenol F co-treated with the compound] results in increased expression of MAOB mRNA (PMID 36041667)
- [bisphenol A co-treated with bisphenol F co-treated with the compound] results in decreased expression of MAP1LC3A mRNA (PMID 36041667)
- [bisphenol A co-treated with bisphenol F co-treated with the compound] results in decreased expression of MAP1S mRNA (PMID 36041667)
- [bisphenol A co-treated with bisphenol F co-treated with the compound] results in decreased expression of MAP2K2 mRNA (PMID 36041667)
- [bisphenol A co-treated with bisphenol F co-treated with the compound] results in decreased expression of MAP3K10 mRNA (PMID 36041667)
- [bisphenol A co-treated with bisphenol F co-treated with the compound] results in decreased expression of MAP3K4 mRNA (PMID 36041667)
- [bisphenol A co-treated with bisphenol F co-treated with the compound] results in increased expression of MAP4K4 mRNA (PMID 36041667)
- Estradiol inhibits the reaction [the compound results in increased phosphorylation of MAPK1 protein] (PMID 23458715)
- [bisphenol A co-treated with bisphenol F co-treated with the compound] results in decreased expression of MAPK13 mRNA (PMID 36041667)
- Estradiol inhibits the reaction [the compound results in increased phosphorylation of MAPK3 protein] (PMID 23458715)
- [bisphenol A co-treated with bisphenol F co-treated with the compound] results in decreased expression of MAPK8IP1 mRNA (PMID 36041667)
- [bisphenol A co-treated with bisphenol F co-treated with the compound] results in decreased expression of MAPKAPK2 mRNA (PMID 36041667)
- [bisphenol A co-treated with bisphenol F co-treated with the compound] results in decreased expression of MAPKBP1 mRNA (PMID 36041667)
- [bisphenol A co-treated with bisphenol F co-treated with the compound] results in increased expression of MAPRE2 mRNA (PMID 36041667)
- [bisphenol A co-treated with bisphenol F co-treated with the compound] results in decreased expression of MARK1 mRNA (PMID 36041667)
- [bisphenol A co-treated with bisphenol F co-treated with the compound] results in decreased expression of MARK2 mRNA (PMID 36041667)
- [bisphenol A co-treated with bisphenol F co-treated with the compound] results in increased expression of MAT2A mRNA (PMID 36041667)
- [bisphenol A co-treated with bisphenol F co-treated with the compound] results in decreased expression of MATK mRNA (PMID 36041667)
- [bisphenol A co-treated with bisphenol F co-treated with the compound] results in increased expression of MBD2 mRNA (PMID 36041667)
- [bisphenol A co-treated with bisphenol F co-treated with the compound] results in increased expression of MBOAT7 mRNA (PMID 36041667)
- [bisphenol A co-treated with bisphenol F co-treated with the compound] results in increased expression of MBTPS1 mRNA (PMID 36041667)
- [bisphenol A co-treated with bisphenol F co-treated with the compound] results in decreased expression of MBTPS2 mRNA (PMID 36041667)
- [bisphenol A co-treated with bisphenol F co-treated with the compound] results in increased expression of MCCC2 mRNA (PMID 36041667)
- [bisphenol A co-treated with bisphenol F co-treated with the compound] results in increased expression of MCM7 mRNA (PMID 36041667)
- [bisphenol A co-treated with bisphenol F co-treated with the compound] results in decreased expression of MCRS1 mRNA (PMID 36041667)
- [bisphenol A co-treated with bisphenol F co-treated with the compound] results in increased expression of MDK mRNA (PMID 36041667)
- [bisphenol A co-treated with bisphenol F co-treated with the compound] results in decreased expression of MEAF6 mRNA (PMID 36041667)
- [bisphenol A co-treated with bisphenol F co-treated with the compound] results in decreased expression of MED12L mRNA (PMID 36041667)
- [bisphenol A co-treated with bisphenol F co-treated with the compound] results in increased expression of MED13L mRNA (PMID 36041667)
- [bisphenol A co-treated with bisphenol F co-treated with the compound] results in decreased expression of MED25 mRNA (PMID 36041667)
- [bisphenol A co-treated with bisphenol F co-treated with the compound] results in decreased expression of MEI1 mRNA (PMID 36041667)
- [bisphenol A co-treated with bisphenol F co-treated with the compound] results in decreased expression of METAP2-PS1 mRNA (PMID 36041667)
- [bisphenol A co-treated with bisphenol F co-treated with the compound] results in increased expression of METTL5 mRNA (PMID 36041667)
- [bisphenol A co-treated with bisphenol F co-treated with the compound] results in increased expression of MFGE8 mRNA (PMID 36041667)
- [bisphenol A co-treated with bisphenol F co-treated with the compound] results in increased expression of MFN2 mRNA (PMID 36041667)
- [bisphenol A co-treated with bisphenol F co-treated with the compound] results in increased expression of MFSD14B mRNA (PMID 36041667)
- [bisphenol A co-treated with bisphenol F co-treated with the compound] results in increased expression of MFSD3 mRNA (PMID 36041667)
- [bisphenol A co-treated with bisphenol F co-treated with the compound] results in decreased expression of MFSD4B1 mRNA (PMID 36041667)
- [bisphenol A co-treated with bisphenol F co-treated with the compound] results in decreased expression of MFSD8 mRNA (PMID 36041667)
- [bisphenol A co-treated with bisphenol F co-treated with the compound] results in decreased expression of MGAT4B mRNA (PMID 36041667)
- [bisphenol A co-treated with bisphenol F co-treated with the compound] results in increased expression of MGST3L1 mRNA (PMID 36041667)
- [bisphenol A co-treated with bisphenol F co-treated with the compound] results in decreased expression of MINDY2 mRNA (PMID 36041667)
- [bisphenol A co-treated with bisphenol F co-treated with the compound] results in increased expression of MINK1 mRNA (PMID 36041667)
- [bisphenol A co-treated with bisphenol F co-treated with the compound] results in increased expression of MIOX mRNA (PMID 36041667)
- [bisphenol A co-treated with bisphenol F co-treated with the compound] results in decreased expression of MIP mRNA (PMID 36041667)
- [bisphenol A co-treated with bisphenol F co-treated with the compound] results in increased expression of MIS18A mRNA (PMID 36041667)
- [bisphenol A co-treated with bisphenol F co-treated with the compound] results in decreased expression of MIXL1 mRNA (PMID 36041667)
- [bisphenol A co-treated with bisphenol F co-treated with the compound] results in increased expression of MKRN2 mRNA (PMID 36041667)
- [bisphenol A co-treated with bisphenol F co-treated with the compound] results in decreased expression of MLF2 mRNA (PMID 36041667)
- [bisphenol A co-treated with bisphenol F co-treated with the compound] results in decreased expression of MLH3 mRNA (PMID 36041667)
- [bisphenol A co-treated with bisphenol F co-treated with the compound] results in decreased expression of MLKL mRNA (PMID 36041667)
- [bisphenol A co-treated with bisphenol F co-treated with the compound] results in increased expression of MMADHC mRNA (PMID 36041667)
- [bisphenol A co-treated with bisphenol F co-treated with the compound] results in decreased expression of MMP16 mRNA (PMID 36041667)
- [bisphenol A co-treated with bisphenol F co-treated with the compound] results in increased expression of MMP17 mRNA (PMID 36041667)
- [bisphenol A co-treated with bisphenol F co-treated with the compound] results in decreased expression of MMP24 mRNA (PMID 36041667)
- [bisphenol A co-treated with bisphenol F co-treated with the compound] results in decreased expression of MOCS1 mRNA (PMID 36041667)
- [bisphenol A co-treated with bisphenol F co-treated with the compound] results in increased expression of MOK mRNA (PMID 36041667)
- [bisphenol A co-treated with bisphenol F co-treated with the compound] results in decreased expression of MON1A mRNA (PMID 36041667)
- [bisphenol A co-treated with bisphenol F co-treated with the compound] results in increased expression of MORF4L1 mRNA (PMID 36041667)
- [bisphenol A co-treated with bisphenol F co-treated with the compound] results in increased expression of MPC2 mRNA (PMID 36041667)
- [bisphenol A co-treated with bisphenol F co-treated with the compound] results in decreased expression of MPDU1 mRNA (PMID 36041667)
- [bisphenol A co-treated with bisphenol F co-treated with the compound] results in increased expression of MPI mRNA (PMID 36041667)
- [bisphenol A co-treated with bisphenol F co-treated with the compound] results in decreased expression of MRAP2 mRNA (PMID 36041667)
- [bisphenol A co-treated with bisphenol F co-treated with the compound] results in increased expression of MRPL17 mRNA (PMID 36041667)
- [bisphenol A co-treated with bisphenol F co-treated with the compound] results in decreased expression of MRPL2 mRNA (PMID 36041667)
- [bisphenol A co-treated with bisphenol F co-treated with the compound] results in increased expression of MRPL28 mRNA (PMID 36041667)
- [bisphenol A co-treated with bisphenol F co-treated with the compound] results in increased expression of MRPL32 mRNA (PMID 36041667)
- [bisphenol A co-treated with bisphenol F co-treated with the compound] results in decreased expression of MRPL52 mRNA (PMID 36041667)
- [bisphenol A co-treated with bisphenol F co-treated with the compound] results in increased expression of MRPS18A mRNA (PMID 36041667)
- [bisphenol A co-treated with bisphenol F co-treated with the compound] results in increased expression of MRPS27 mRNA (PMID 36041667)
- [bisphenol A co-treated with bisphenol F co-treated with the compound] results in decreased expression of MRPS35 mRNA (PMID 36041667)
- [bisphenol A co-treated with bisphenol F co-treated with the compound] results in increased expression of MRPS7 mRNA (PMID 36041667)
- [bisphenol A co-treated with bisphenol F co-treated with the compound] results in decreased expression of MSL1 mRNA (PMID 36041667)
- [bisphenol A co-treated with bisphenol F co-treated with the compound] results in increased expression of MSRB3 mRNA (PMID 36041667)
- [bisphenol A co-treated with bisphenol F co-treated with the compound] results in decreased expression of MT2A mRNA (PMID 36041667)
- [bisphenol A co-treated with bisphenol F co-treated with the compound] results in decreased expression of MTFR1L mRNA (PMID 36041667)
- [bisphenol A co-treated with bisphenol F co-treated with the compound] results in decreased expression of MTG2 mRNA (PMID 36041667)
- [bisphenol A co-treated with bisphenol F co-treated with the compound] results in increased expression of MTMR3 mRNA (PMID 36041667)
- [bisphenol A co-treated with bisphenol F co-treated with the compound] results in decreased expression of MTOR mRNA (PMID 36041667)
- [bisphenol A co-treated with bisphenol F co-treated with the compound] results in decreased expression of MTRFR mRNA (PMID 36041667)
- [bisphenol A co-treated with bisphenol F co-treated with the compound] results in decreased expression of MYADM mRNA (PMID 36041667)
- [bisphenol A co-treated with bisphenol F co-treated with the compound] results in increased expression of MYCL mRNA (PMID 36041667)
- [bisphenol A co-treated with bisphenol F co-treated with the compound] results in increased expression of MYDGF mRNA (PMID 36041667)
- [bisphenol A co-treated with bisphenol F co-treated with the compound] results in decreased expression of MYEF2 mRNA (PMID 36041667)
- [bisphenol A co-treated with bisphenol F co-treated with the compound] results in increased expression of MYL6 mRNA (PMID 36041667)
- [bisphenol A co-treated with bisphenol F co-treated with the compound] results in decreased expression of MYLK2 mRNA (PMID 36041667)
- [bisphenol A co-treated with bisphenol F co-treated with the compound] results in increased expression of MYRF mRNA (PMID 36041667)
- [bisphenol A co-treated with bisphenol F co-treated with the compound] results in decreased expression of MYT1L mRNA (PMID 36041667)
- [bisphenol A co-treated with bisphenol F co-treated with the compound] results in decreased expression of N4BP2L1 mRNA (PMID 36041667)
- [bisphenol A co-treated with bisphenol F co-treated with the compound] results in increased expression of NAA38 mRNA (PMID 36041667)
- [bisphenol A co-treated with bisphenol F co-treated with the compound] results in increased expression of NAA60 mRNA (PMID 36041667)
- [bisphenol A co-treated with bisphenol F co-treated with the compound] results in increased expression of NAAA mRNA (PMID 36041667)
- [bisphenol A co-treated with bisphenol F co-treated with the compound] results in increased expression of NACA mRNA (PMID 36041667)
- [bisphenol A co-treated with bisphenol F co-treated with the compound] results in decreased expression of NACAD mRNA (PMID 36041667)
- [bisphenol A co-treated with bisphenol F co-treated with the compound] results in increased expression of NACC1 mRNA (PMID 36041667)
- [bisphenol A co-treated with bisphenol F co-treated with the compound] results in decreased expression of NAGA mRNA (PMID 36041667)
- [bisphenol A co-treated with bisphenol F co-treated with the compound] results in decreased expression of NAGLT1 mRNA (PMID 36041667)
- [bisphenol A co-treated with bisphenol F co-treated with the compound] results in increased expression of NAPA mRNA (PMID 36041667)
- [bisphenol A co-treated with bisphenol F co-treated with the compound] results in increased expression of NAPSA mRNA (PMID 36041667)
- [bisphenol A co-treated with bisphenol F co-treated with the compound] results in increased expression of NAT8F5 mRNA (PMID 36041667)
- [bisphenol A co-treated with bisphenol F co-treated with the compound] results in decreased expression of NBL1 mRNA (PMID 36041667)
- [bisphenol A co-treated with bisphenol F co-treated with the compound] results in decreased expression of NCALD mRNA (PMID 36041667)
- [bisphenol A co-treated with bisphenol F co-treated with the compound] results in increased expression of NCAM1 mRNA (PMID 36041667)
- [bisphenol A co-treated with bisphenol F co-treated with the compound] results in decreased expression of NCDN mRNA (PMID 36041667)
- [bisphenol A co-treated with bisphenol F co-treated with the compound] results in increased expression of NCKAP1 mRNA (PMID 36041667)
- [bisphenol A co-treated with bisphenol F co-treated with the compound] results in decreased expression of NCL mRNA (PMID 36041667)
- [bisphenol A co-treated with bisphenol F co-treated with the compound] results in decreased expression of NCLN mRNA (PMID 36041667)
- [bisphenol A co-treated with bisphenol F co-treated with the compound] results in increased expression of NCOA1 mRNA (PMID 36041667)
- [bisphenol A co-treated with bisphenol F co-treated with the compound] results in decreased expression of NCOA5 mRNA (PMID 36041667)
- [bisphenol A co-treated with bisphenol F co-treated with the compound] results in decreased expression of NCOR2 mRNA (PMID 36041667)
- [bisphenol A co-treated with bisphenol F co-treated with the compound] results in increased expression of ND1 mRNA (PMID 36041667)
- [bisphenol A co-treated with bisphenol F co-treated with the compound] results in increased expression of ND4L mRNA (PMID 36041667)
- [bisphenol A co-treated with bisphenol F co-treated with the compound] results in increased expression of ND5 mRNA (PMID 36041667)
- [bisphenol A co-treated with bisphenol F co-treated with the compound] results in decreased expression of NDRG2 mRNA (PMID 36041667)
- [bisphenol A co-treated with bisphenol F co-treated with the compound] results in increased expression of NDUFA12 mRNA (PMID 36041667)
- [bisphenol A co-treated with bisphenol F co-treated with the compound] results in increased expression of NDUFA3 mRNA (PMID 36041667)
- [bisphenol A co-treated with bisphenol F co-treated with the compound] results in increased expression of NDUFAB1 mRNA (PMID 36041667)
- [bisphenol A co-treated with bisphenol F co-treated with the compound] results in increased expression of NDUFB10 mRNA (PMID 36041667)
- [bisphenol A co-treated with bisphenol F co-treated with the compound] results in decreased expression of NDUFB11 mRNA (PMID 36041667)
- [bisphenol A co-treated with bisphenol F co-treated with the compound] results in increased expression of NDUFB6 mRNA (PMID 36041667)
- [bisphenol A co-treated with bisphenol F co-treated with the compound] results in decreased expression of NDUFB7 mRNA (PMID 36041667)
- [bisphenol A co-treated with bisphenol F co-treated with the compound] results in increased expression of NDUFB8 mRNA (PMID 36041667)
- [bisphenol A co-treated with bisphenol F co-treated with the compound] results in increased expression of NDUFS1 mRNA (PMID 36041667)
- [bisphenol A co-treated with bisphenol F co-treated with the compound] results in increased expression of NDUFS2 mRNA (PMID 36041667)
- [bisphenol A co-treated with bisphenol F co-treated with the compound] results in increased expression of NDUFS3 mRNA (PMID 36041667)
- [bisphenol A co-treated with bisphenol F co-treated with the compound] results in decreased expression of NDUFS5 mRNA (PMID 36041667)
- [bisphenol A co-treated with bisphenol F co-treated with the compound] results in increased expression of NDUFV1 mRNA (PMID 36041667)
- [bisphenol A co-treated with bisphenol F co-treated with the compound] results in decreased expression of NDUFV3 mRNA (PMID 36041667)
- [bisphenol A co-treated with bisphenol F co-treated with the compound] results in decreased expression of NECAP1 mRNA (PMID 36041667)
- [bisphenol A co-treated with bisphenol F co-treated with the compound] results in decreased expression of NEDD4 mRNA (PMID 36041667)
- [bisphenol A co-treated with bisphenol F co-treated with the compound] results in increased expression of NEDD8 mRNA (PMID 36041667)

Compound: bisphenol S (MeSH C543008)
